Reaction: S-adenosyl-L-homocysteine + 3',5'-di-O-methyltricetin + H(+) = S-adenosyl-L-methionine + 3'-O-methyltricetin
Mass and charge balanced.
Compounds:
- S-adenosyl-L-homocysteine (MNXM1102167; chebi:57856), C14H20N6O5S, charge 0, SMILES NC1=NC=NC2=C1N=CN2[C@@H]1O[C@H](CSCC[C@H]([NH3+])C(=O)[O-])[C@@H](O)[C@H]1O
- 3',5'-di-O-methyltricetin (MNXM1632; chebi:60016), C17H13O7, charge -1, SMILES COC1=CC(C2=CC(=O)C3=C(C=C([O-])C=C3O)O2)=CC(OC)=C1O
- H(+) (MNXM1; mnx:PROTON), H, charge 1, SMILES [H+]
- S-adenosyl-L-methionine (MNXM1363767; chebi:59789), C15H23N6O5S, charge 1, SMILES C[S+](CC[C@H]([NH3+])C(=O)[O-])C[C@H]1O[C@@H](N2C=NC3=C2N=CN=C3N)[C@H](O)[C@@H]1O
- 3'-O-methyltricetin (MNXM2479; chebi:60014), C16H11O7, charge -1, SMILES COC1=CC(C2=CC(=O)C3=C(C=C([O-])C=C3O)O2)=CC(O)=C1O

The same reaction in each source database:
- KEGG: S-Adenosyl-L-methionine + 3'-O-Methyltricetin <=> S-Adenosyl-L-homocysteine + Tricin
- MetaCyc: S-adenosyl-L-methionine + selgin => H+ + S-adenosyl-L-homocysteine + tricin
- Rhea: 3'-O-methyltricetin + S-adenosyl-L-methionine = 3',5'-di-O-methyltricetin + S-adenosyl-L-homocysteine + H(+)
- ModelSEED: S-Adenosyl-L-methionine + 3'-O-Methyltricetin = S-Adenosyl-homocysteine + H+ + Tricin

Names: S-adenosyl-L-methionine:3'O-tricetin 5'-O-methyltransferase; 3'-O-methyltricetin 5'-O-methyltransferase; FOMT; HvOMT1; ROMT-15; ROMT-17; TaCOMT1; TaOMT1; TaOMT2; ZmOMT1; R09613; tricetin 3',4',5'-O-trimethyltransferase; tricin synthase
EC numbers: 2.1.1.-; 2.1.1.169 (tricetin 3',4',5'-O-trimethyltransferase); 2.1.1.175 (tricin synthase)
Source identifiers: KEGG R09613, MetaCyc RXN-11583, Rhea 27497, ModelSEED rxn16455
MetaNetX MNXR113028
